# Interferon gamma complex
Organism: Homo sapiens
Complex Portal accession: CPX-6024
Also called: IFN-gamma complex; Type II interferon complex; IFNG homodimer
Assembly: Homodimer

Cytokine secreted in response to infectious agents. Coordinates a diverse array of cellular programs through transcriptional regulation of immunologically relevant genes. Type II interferons exert their function through triggering the formation of a Receptor complex (CPX-6015).

Properties: There are three different types of IFNs (I–III). Type II IFN (IFNG) is an antiparallel homodimer exhibiting a two-fold axis of symmetry.

Gene Ontology: cellular response to virus (GO:0098586); interferon-gamma-mediated signaling pathway (GO:0060333); cytokine activity (GO:0005125)

Components:
1. IFNG (Interferon gamma, UniProt P01579), 2 copies

Reactome: R-HSA-873823
PDB structures: 1eku
Evidence: physical interaction evidence used in manual assertion (ECO:0000353); wwpdb:1hig
References: PMID 14525967